One subsystem of Bordbar2011_TissueSpecific-Adipocyte_MetabolicNetwork (BioModels MODEL1111070000), a genome-scale metabolic model of Homo sapiens: 2 reactions and 7 genes.

- D-Fructose 2,6-bisphosphate + H2O => D-Fructose 6-phosphate + Phosphate in the cytoplasm. Fructose-2,6-bisphosphate 2-phosphatase (EC 3.1.3.46), encoded by NM_004566.2 or NM_006212.2 or NM_003837.2 or NM_000507.2 or NM_004567.2 or NM_001018053.1 or NM_002625.1.
- ATP + D-Fructose 6-phosphate => ADP + D-Fructose 2,6-bisphosphate + H+ in the cytoplasm. 6-phosphofructo-2-kinase (EC 2.7.1.105), encoded by NM_002625.1 or NM_004567.2 or NM_004566.2 or NM_001018053.1 or NM_006212.2.

Subsystem: Fructose and Mannose Metabolism